Hydrotalcite (JAN/INN)
KEGG drug D03238

[Efficacy]
- Antacid

[Class]
- Gastrointestinal agent
- DG01975  Agents for peptic ulcer
- DG01954  Antacid

[Classification]
- Anatomical Therapeutic Chemical (ATC) classification > A ALIMENTARY TRACT AND METABOLISM > A02 DRUGS FOR ACID RELATED DISORDERS > A02A ANTACIDS > A02AD Combinations and complexes of aluminium, calcium and magnesium compounds > A02AD04 Hydrotalcite
- Classification of Japanese OTC drugs > Agents for digestive organs > 10 Antacids
- Risk category of Japanese OTC drugs > Second-class OTC drugs > Inorganic and organic chemicals > Hydrotalcite
- Drug groups > Gastrointestinal agent > DG01975  Agents for peptic ulcer > DG01954  Antacid

[Comment]
- ATC code: A02AD04

[Cross-references]
- CAS: 12304-65-3
- PubChem: 17397391
- » Japanese version   » Back
